Axin1 (MGI:MGI:1096327)
Organism: Mus musculus
Type: Gene Ontology causal activity model

Annotated activities:
- Axin1 has I-SMAD binding; input Smad7 [physical interaction: PMID 16601693]
- Axin1 has I-SMAD binding; input Smad6 [physical interaction: PMID 16601693]
- Axin1 has R-SMAD binding; input Smad3 [physical interaction: PMID 16601693]
- Axin1 has beta-catenin binding [mutant phenotype, physical interaction: PMID 10330403, PMID 10581160]
- Axin1 has beta-catenin binding; input Ctnnb1 [physical interaction: PMID 18632848]
- Axin1 has identical protein binding; input Axin1 [physical interaction: PMID 18632848]
- Axin1 acts causally upstream of or within adult walking behavior [mutant phenotype: MGI:MGI:48782]
- Axin1 acts causally upstream of or within positive regulation of JNK cascade [mutant phenotype: PMID 18316368]
- Axin1 acts causally upstream of or within canonical Wnt signaling pathway [direct assay: PMID 10937998]
- Axin1 acts causally upstream of or within head development [mutant phenotype: PMID 21344612]
- Axin1 acts causally upstream of or within post-anal tail morphogenesis [mutant phenotype: MGI:MGI:48782]
- Axin1 acts causally upstream of or within regulation of canonical Wnt signaling pathway [direct assay: PMID 14981260]
- Axin1 acts causally upstream of or within protein catabolic process [direct assay: PMID 12717450]
- Axin1 acts causally upstream of or within negative regulation of transcription elongation by RNA polymerase II [direct assay: PMID 19204372]
- Axin1 acts causally upstream of or within negative regulation of Wnt signaling pathway [direct assay: PMID 10581160, PMID 9230313]
- Axin1 acts causally upstream of or within dorsal/ventral pattern formation [sequence orthology: PMID 17681137]
- Axin1 acts causally upstream of or within axial mesoderm formation [mutant phenotype: PMID 9230313]
- Axin1 acts causally upstream of or within negative regulation of protein metabolic process [direct assay: PMID 10330403]
- Axin1 acts causally upstream of or within erythrocyte homeostasis [mutant phenotype: MGI:MGI:48782]
- Axin1 acts causally upstream of or within hemoglobin metabolic process [mutant phenotype: MGI:MGI:48782]
- Axin1 acts causally upstream of or within negative regulation of gene expression [direct assay: PMID 18076571]
- Axin1 acts causally upstream of or within Wnt signaling pathway [physical interaction: PMID 11113207]
- Axin1 acts causally upstream of or within positive regulation of JUN kinase activity [sequence orthology: PMID 17681137]
- Axin1 acts causally upstream of or within positive regulation of protein phosphorylation [direct assay: PMID 10330403]
- Axin1 acts causally upstream of or within nervous system process [mutant phenotype: MGI:MGI:48782]
- Axin1 acts causally upstream of or within positive regulation of protein ubiquitination [direct assay: PMID 16601693]
- Axin1 acts causally upstream of or within sensory perception of sound [mutant phenotype: PMID 21003499]
- Axin1 acts causally upstream of or within protein polyubiquitination [direct assay: PMID 16601693]
- Axin1 acts causally upstream of or within positive regulation of transforming growth factor beta receptor signaling pathway [direct assay: PMID 16601693]
- Axin1 acts causally upstream of or within in utero embryonic development [mutant phenotype: PMID 19204372]
- Axin1 acts causally upstream of or within axial mesoderm development [mutant phenotype: PMID 9230313]
- Axin1 acts causally upstream of or within positive regulation of proteasomal ubiquitin-dependent protein catabolic process [direct assay: PMID 16601693]
- Axin1 acts causally upstream of or within nucleocytoplasmic transport [direct assay: PMID 14981260]
- Axin1 acts causally upstream of or within embryonic skeletal joint morphogenesis [mutant phenotype: MGI:MGI:48782]
- Axin1 acts causally upstream of or within positive regulation of ubiquitin-dependent protein catabolic process (input Smad7) [direct assay: PMID 16601693]
- Axin1 acts causally upstream of or within negative regulation of fat cell differentiation [direct assay: PMID 10937998]
- Axin1 acts causally upstream of or within epigenetic programming in the zygotic pronuclei [mutant phenotype: PMID 12601169]
- Axin1 acts causally upstream of or within negative regulation of canonical Wnt signaling pathway [direct assay: PMID 15579909]
- Axin1 acts causally upstream of or within cytoplasmic microtubule organization [genetic interaction: PMID 14734535]
- Axin1 acts causally upstream of or within dorsal/ventral axis specification [direct assay: PMID 10330403]
- Axin1 acts causally upstream of or within regulation of protein phosphorylation [genetic interaction: PMID 14734535]
- Axin1 has p53 binding; input Trp53 [physical interaction: PMID 15526030]
- Axin1 has protein binding; input Gsk3b [physical interaction: PMID 18632848]
- Axin1 has protein binding; input Dixdc1 [physical interaction: PMID 15579909]
- Axin1 has protein binding; input Macf1 [physical interaction: PMID 16815997]
- Axin1 has protein binding; input Aida [physical interaction: PMID 17681137]
- Axin1 has protein binding; input Map3k1 [physical interaction: PMID 12878610, PMID 17681137]
- Axin1 has protein binding; input Zbed3 [physical interaction: PMID 19141611]
- Axin1 has protein binding; input Ppp2ca [physical interaction: PMID 9920888]
- Axin1 has protein binding; input Dvl1 [physical interaction: PMID 17681137]
- Axin1 has protein binding; input Lrp5 [physical interaction: PMID 18632848]
- Axin1 has protein binding; input Dvl2 [physical interaction: PMID 15579909]
- Axin1 has protein binding; input Ctnnb1 [physical interaction: PMID 15327768]
- Axin1 has protein binding [direct assay: PMID 10318824]
- Axin1 has protein binding; input Map3k4 [physical interaction: PMID 12878610]
- Axin1 has protein domain specific binding; input Aida [physical interaction: PMID 17681137]
- Axin1 has protein domain specific binding; input Dvl2 [physical interaction: PMID 15579909]
- Axin1 has protein kinase binding [physical interaction: PMID 10318824]
- Axin1 has protein kinase binding; input Hipk2 [physical interaction: PMID 15526030]
- Axin1 has ubiquitin protein ligase binding; input Rnf111 [physical interaction: PMID 16601693]
Other statements:
- Axin1 (located in cell cortex) [direct assay: PMID 10330403]
- Axin1 (located in cytoplasm) [direct assay: PMID 11113207]
- Axin1 (located in cytoplasmic vesicle) [direct assay: PMID 11113207]
- Axin1 (located in lateral plasma membrane) [sequence orthology: GO_REF:0000008]
- Axin1 (located in microtubule cytoskeleton) [direct assay: PMID 14734535]
- Axin1 (located in nucleus) [sequence orthology: GO_REF:0000008]
- Axin1 (located in plasma membrane) [direct assay: PMID 10330403]
- Axin1 (part of beta-catenin destruction complex) [direct assay: PMID 10318824]
- Axin1 (part of protein-containing complex) [direct assay: PMID 16601693]